A drug

[Properties]
* Formula: C43H55N5O7
* Exact mass: 753.4101
* Mol weight: 753.92

[Efficacy]
* Antineoplastic, Tubulin polymerization inhibitor

[Pathways of the targets]
* Gap junction (hsa04540)

[Metabolism]
* Enzyme: CYP3A

[Class]
* Antineoplastic
* DG01965  Vinca alkaloid antineoplastic
* Metabolizing enzyme substrate
* DG01633  CYP3A/CYP3A4 substrate

Name of this drug: Vindesine (USAN/INN)
KEGG drug D06304

[Classification]
* Anatomical Therapeutic Chemical (ATC) classification > L ANTINEOPLASTIC AND IMMUNOMODULATING AGENTS > L01 ANTINEOPLASTIC AGENTS > L01C PLANT ALKALOIDS AND OTHER NATURAL PRODUCTS > L01CA Vinca alkaloids and analogues > L01CA03 Vindesine
* Drug groups > Antineoplastic > DG01965  Vinca alkaloid antineoplastic > DG00691  Vindesine
* Drug groups > Metabolizing enzyme substrate > DG01633  CYP3A/CYP3A4 substrate > DG00691  Vindesine
* Target-based classification of drugs > Not elsewhere classified > Cellular process > Cytoskeleton > TUBB
* Drug metabolizing enzymes and transporters [br08309.html] > Drug metabolizing enzymes

[Comment]
* Semisynthetic vinblastine derivative
* ATC code: L01CA03
* Chemical structure group: DG00691
* Product (DG00691): D01769<JP>

[Cross-references]
* CAS: 53643-48-4
* PubChem: 47207961
* LigandBox: D06304
* J-GLOBAL: J24.547J
